MNXR182523: GLUCOSYLCERAMIDASE-RXN.e

Reaction: beta-D-glucose + SPHINGOSINE-CERAMIDES = Glucosyl-Ceramides + H2O
Not balanced or not checked.
EC numbers: 3.2.1.45 (glucosylceramidase)

The same reaction in each source database:
- ModelSEED rxn38120 (GLUCOSYLCERAMIDASE-RXN.e): H2O + Glucosyl-Ceramides = beta-D-Glucose + SPHINGOSINE-CERAMIDES
